GGPS1 (Homo sapiens): relations recorded in HumanCyc
The pairs below are inferred automatically from reactions and complexes. Any citations are for those, not for the pair itself.

GGPS1 catalyses a step that precedes the step catalysed by COX10 [PMID 8078902, 12928484, 16698791]; DHDDS [PMID 16698791, 28167250]; NDUFAF6 [PMID 16698791]; NUS1 [PMID 16698791, 28167250]; PDSS1 [PMID 16262699, 16698791]; PDSS2 [PMID 16262699, 16698791]; UBIAD1 [PMID 16698791, 20953171].